FAAP100 mutation
KEGG variant 80233v1, Homo sapiens
Type: Loss of function
Gene: FAAP100  Fanconi anemia core complex-associated protein 100 isoform b

## Variations
* mutations; OmimVar: 611301

## Networks
* Interstrand crosslink repair (nt06508)

## Diseases
* Fanconi anemia (H00238)

## References
* Harrison BA et al. Deficiency of the Fanconi anemia core complex protein FAAP100 results in severe Fanconi anemia. J Clin Invest 135:185126 (2025) doi:10.1172/JCI185126
